MNXR101809: Beta-N-acetylhexosaminidase, lysosomal

Reaction: 2 N-acetyl-D-glucosamine (MNXM1105935) + Keratan sulfate I, degradation product 8 (MNXM8805) = Keratan sulfate I, degradation product 7 (MNXM11998) + 2 H2O (WATER)
Not balanced or not checked.
Compounds:
- N-acetyl-D-glucosamine (MNXM1105935; chebi:506227), C8H15NO6, charge 0, SMILES CC(=O)N[C@H]1C(O)O[C@H](CO)[C@@H](O)[C@@H]1O
- Keratan sulfate I, degradation product 8 (MNXM8805; biggM:ksi_deg8)
- Keratan sulfate I, degradation product 7 (MNXM11998; biggM:ksi_deg7)
- H2O (WATER; mnx:WATER), H2O, charge 0, SMILES [H]O[H]

The same reaction in each source database:
- BiGG NACHEX10ly (Beta-N-acetylhexosaminidase, lysosomal): 2 N-Acetyl-D-glucosamine + Keratan sulfate I, degradation product 8 = 2 H2O H2O + Keratan sulfate I, degradation product 7
